# Hyoscyamine sulfate (USP)
KEGG drug D00719
Also called: Hyoscyamine sulfate dihydrate; Egacene (TN)

[Properties]
- Formula: (C17H23NO3. H2O)2. H2SO4
- Exact mass: 712.3241
- Mol weight: 712.85

[Efficacy]
- Antispasmodic, Muscarinic acetylcholine receptor antagonist

[Diseases]
- Peptic ulcer
- Irritable bowel syndrome

[Pathways of the targets]
- Calcium signaling pathway (hsa04020)
- Neuroactive ligand-receptor interaction (hsa04080)
- Cholinergic synapse (hsa04725)
- Salivary secretion (hsa04970)
- Gastric acid secretion (hsa04971)

[Class]
- Neuropsychiatric agent
- DG01491  Muscarinic cholinergic receptor antagonist

[Classification]
- Anatomical Therapeutic Chemical (ATC) classification > A ALIMENTARY TRACT AND METABOLISM > A03 DRUGS FOR FUNCTIONAL GASTROINTESTINAL DISORDERS > A03B BELLADONNA AND DERIVATIVES, PLAIN > A03BA Belladonna alkaloids, tertiary amines > A03BA03 Hyoscyamine
- Drug groups > Neuropsychiatric agent > DG01491  Muscarinic cholinergic receptor antagonist > DG00053  Hyoscyamine
- Target-based classification of drugs > G Protein-coupled receptors > Rhodopsin family > Acetylcholine (muscarinic) > CHRM

[Comment]
- Tropane derivative
- ATC code: A03BA03
- Chemical structure group: DG00053

[Cross-references]
- CAS: 6835-16-1
- PubChem: 7847784
- ChEBI: 28486
- LigandBox: D00719
